MNXR161610: Phospholipid: diacylglycerol acyltransferase (14:0/20:5(5Z,8Z,11Z,14Z,17Z)/20:4(5Z,8Z,11Z,14Z))

Reaction: 1,2-Diacyl-sn-glycerol(14:0/20:5(5Z,8Z,11Z,14Z,17Z)) (MNXM1091508) + Phosphatidylethanolamine(22:6(4Z,7Z,10Z,13Z,16Z,19Z)/20:4(5Z,8Z,11Z,14Z)) (MNXM1093919) = 1-22:6(4Z,7Z,10Z,13Z,16Z,19Z)-2-lysophosphatidylethanolamine (MNXM1091658) + Triacylglycerol (14:0/20:5(5Z,8Z,11Z,14Z,17Z)/20:4(5Z,8Z,11Z,14Z)) (MNXM1094168)
Not balanced or not checked.
Compounds:
- 1,2-Diacyl-sn-glycerol(14:0/20:5(5Z,8Z,11Z,14Z,17Z)) (MNXM1091508; biggM:12dgr140205n3)
- Phosphatidylethanolamine(22:6(4Z,7Z,10Z,13Z,16Z,19Z)/20:4(5Z,8Z,11Z,14Z)) (MNXM1093919; biggM:pe226n3204n6)
- 1-22:6(4Z,7Z,10Z,13Z,16Z,19Z)-2-lysophosphatidylethanolamine (MNXM1091658; biggM:1agpe226)
- Triacylglycerol (14:0/20:5(5Z,8Z,11Z,14Z,17Z)/20:4(5Z,8Z,11Z,14Z)) (MNXM1094168; biggM:tag140205n3204n6)

The same reaction in each source database:
- BiGG PLDAGAT_MYRS_EPA_ARA_PE_16_c (Phospholipid: diacylglycerol acyltransferase (14:0/20:5(5Z,8Z,11Z,14Z,17Z)/20:4(5Z,8Z,11Z,14Z))): 1-22:6(4Z,7Z,10Z,13Z,16Z,19Z)-2-lysophosphatidylethanolamine + Triacylglycerol (14:0/20:5(5Z,8Z,11Z,14Z,17Z)/20:4(5Z,8Z,11Z,14Z)) = 1,2-Diacyl-sn-glycerol(14:0/20:5(5Z,8Z,11Z,14Z,17Z)) + Phosphatidylethanolamine(22:6(4Z,7Z,10Z,13Z,16Z,19Z)/20:4(5Z,8Z,11Z,14Z))
